A compound

Properties
* Formula: C12H13ClN2O
* Exact mass: 236.0716
* Mol weight: 236.70

Classification
* Pesticides > Obsolete pesticides > Herbicides > Phenylurea herbicides

Name of this compound: Buturon
KEGG compound C19074

Cross-references
* CAS: 3766-60-7
* PubChem: 124489746
* ChEBI: 82199
